Pathway figure: Panel A shows cGMP-dependent and independent nitric oxide (NO) signaling pathways
Paper: Regulation of cardiovascular cellular processes by S-nitrosylation. Ivonne Hernandez Schulman, et al. Biochim Biophys Acta. ;1820(6):752-762. PMC5509026, F1

Caption: Panel A shows cGMP-dependent and independent nitric oxide (NO) signaling pathways. NO synthase (NOS) produces NO, which activates soluble guanylate cyclase (sGC) to generate the second messenger 3′,5′-cyclic guanosine monophosphate (cGMP). cGMP signaling is terminated by cyclic nucleotide-hydrolyzing phosphodiesterases (PDE). NO also exerts its actions independently of the cGMP pathway by the nitrosylation of sulfhydryl groups on proteins. Panel B shows denitrosylation pathways through the S-nitrosoglutathione (GSNO) reductase (GSNOR) and thioredoxin (Trx) systems. GSNOR uses NADH to reduce GSNO into glutathione S-hydroxysulfenamide (GSNHOH), which in turn is converted to oxidized glutathione (GSSG). Reduction of GSSG by glutathione reductase terminates the denitrosylation reaction. Trx mediates the denitrosylation of S-nitrosylated proteins. Following denitrosylation, the Trx system uses Trx reductase and NADPH to regenerate reduced Trx. Adapted from Lima, B. et al., Circulation Research 2010;106:633–646.
